dzip1 (ZFIN:ZDB-GENE-040526-1)
GO-CAM causal activity model. Organism: Danio rerio.

Annotated activities:
- dzip1 acts causally upstream of or within blood vessel development [genetic interaction: PMID 20156556]
- dzip1 acts causally upstream of or within axoneme assembly [mutant phenotype: PMID 20014402]
- dzip1 acts causally upstream of or within determination of left/right symmetry [mutant phenotype: PMID 9334285]
- dzip1 acts causally upstream of or within embryonic heart tube morphogenesis [mutant phenotype: PMID 9334285]
- dzip1 acts causally upstream of or within regulation of smoothened signaling pathway [mutant phenotype: PMID 15115751]
- dzip1 acts causally upstream of or within heart looping [mutant phenotype: PMID 9334285]
- dzip1 acts causally upstream of or within cilium assembly [mutant phenotype: PMID 19852954]
- dzip1 acts causally upstream of or within NLS-bearing protein import into nucleus [direct assay: PMID 15198976]
- dzip1 acts causally upstream of or within regulation of BMP signaling pathway (part of heart jogging) [mutant phenotype: PMID 9334285]
- dzip1 acts causally upstream of or within adenohypophysis development [mutant phenotype: PMID 12606279]
- dzip1 acts causally upstream of or within determination of heart left/right asymmetry [mutant phenotype: PMID 19852954]
- dzip1 acts causally upstream of or within retinal ganglion cell axon guidance [mutant phenotype: PMID 9007260]
Other statements:
- dzip1 (located in ciliary basal body) [direct assay: PMID 20487519]
- dzip1 (located in cytoplasm) [direct assay: PMID 15198976]
- dzip1 (located in non-motile cilium) [direct assay: PMID 20487519]
- dzip1 (located in nucleus) [direct assay: PMID 20487519]